Text mining of the figure suggests these Homo sapiens genes: HIF1A, PFKFB3, DLL4, F2
Text mining of the figure suggests these Mus musculus genes: Hif1a, tip, Pfkfb3, Dll4, F2

Caption: Role of HIF1α-PFKFB3 signaling in angiogenesis. (A) Retinal nonperfusion and ischemia promote hypoxia, which activates HIF1α. HIF1α activates different angiogenic factors, including VEGF (orange dots), to increase blood reperfusion and oxygen delivery. As a HIF1α target gene, PFKFB3 is implicated in the tip cell phenotype and vessel sprouting. (B) Targeting HIF1α-PFKFB3 signaling may prevent sprouting and abnormal vessel formation. (C) HIF1α-PFKFB3 signaling and its biological mediator F2,6P2 promote tip-cell competition by initiating the VEGF-DLL4-Notch signaling circuit. VEGF activates VEGFR2, which upregulates PFKFB3 levels and increases glycolysis and the expression of Notch ligand—DLL4. DLL4 binds to the Notch receptor of stalk cells, activates NICD; the latter, in turn, exerting negative feedback on VEGFR2 signaling in the stalk cells. This signaling cascade results in the glycolytic tip cells with high DLL4 and VEGF expression and less glycolytic stalk cells with high Notch signaling, directly involved in vessel sprouting. Abbreviations: DLL4, delta-like ligand 4; F2,6P2, fructose-2,6-biphosphate 2; FBPase1, fructose-1,6-biphosphatase 1; NICD, Notch 1 intracellular domain; VEGF, vascular endothelial growth factor; VEGFR, vascular endothelial growth factor receptor.
Paper: The Role of HIF1α-PFKFB3 Pathway in Diabetic Retinopathy. Jie Min, et al. J Clin Endocrinol Metab. 2021 Sep;106(9):2505-2519. PMC8372643, F2
Pathway figure: HIF1Alpha-PFKFB3 Pathway in Diabetic Retinopathy
